Possible Homo sapiens genes, matched automatically to the figure's text: ADO, CD80, CD86

Caption: The synergistic anti-tumour effect of combined anti-cancer treatments. The efficacy of many treatments, such as chemotherapy, radiotherapy, target therapy, and immunotherapy relies on the activation of an anti-tumour immune response. The upregulation of CD73 is a resistance mechanism to anti-cancer therapies. While ATP, released from stressed and dying cells, supports the immune activation, adenosine, generated by CD73 catalytic activity, dampens the activity of immune cells, and triggers several drug resistance pathways in tumour cells. Combining blockers of the purinergic pathway (CD39 or CD73 inhibitors, A2AR or A2BR antagonists) or the combination of CD73 inhibition with other treatments (immune checkpoint inhibition, chemotherapy, radiotherapy, target therapy) causes synergistic anti-tumour effects, for example by promoting immune effector functions. ↑: increased. Solid arrow: gets degraded/dephosphorylated. Dashed arrow: inhibits. Created with BioRender.com.
Paper: The Clinical Significance of CD73 in Cancer. Niklas Bach, et al. Int J Mol Sci. 2023 Jul;24(14):11759. PMC10380759, F2
Pathway figure: Clinical Significance of CD73 in Cancer
